Dnajb5 (MGI:MGI:1930018)
Organism: Mus musculus
Type: Gene Ontology causal activity model

Annotated activities:
- Dnajb5 acts causally upstream of or within negative regulation of transcription by RNA polymerase II (input Nppa) [PMID 18555775]
- Dnajb5 has obsolete unfolded protein binding [PMID 10570961]
- Dnajb5 has protein binding; input Hdac4; occurs in cardiac muscle cell; occurs in heart [PMID 18555775]
- Dnajb5 has protein binding; input Txnip; occurs in cardiac muscle cell; occurs in heart [PMID 18555775]
Other statements:
- Dnajb5 (located in cytosol (part of cardiac muscle cell; part of heart)) [PMID 18555775]
- Dnajb5 (located in nucleus (part of heart; part of cardiac muscle cell)) [PMID 18555775]